Curated chemical-gene interactions, Comparative Toxicogenomics Database
Organism: Rattus norvegicus

Effects on cell and tissue processes:
- the compound promotes the reaction [Benzo(a)pyrene results in increased apoptotic process], in Liver, Epithelial Cells, Cell Line (PMID 26086121)
- the compound inhibits the reaction [1-Methyl-4-phenylpyridinium results in increased cell death], in PC12 Cells (PMID 16310184, 19135049)
- the compound inhibits the reaction [linsidomine inhibits the reaction [benzyloxycarbonylleucyl-leucyl-leucine aldehyde results in increased cell death]], in PC12 Cells (PMID 15725397)
- the compound inhibits the reaction [spermine nitric oxide complex results in increased positive regulation of mitochondrial depolarization], in Myocytes, Cardiac, Cells, Cultured (PMID 22226756)
- the compound inhibits the reaction [spermine nitric oxide complex results in increased positive regulation of mitochondrial membrane permeability], in Myocytes, Cardiac, Cells, Cultured (PMID 22226756)
- the compound inhibits the reaction [Benzo(a)pyrene affects regulation of mitochondrial membrane potential], in Liver, Epithelial Cells, Cell Line (PMID 26086121)
- the compound inhibits the reaction [Mexiletine promotes the reaction [Nitroprusside results in increased vasodilation]], in Aorta (PMID 12598241)

Compound: 1,3-dihydroxy-4,4,5,5-tetramethyl-2-(4-carboxyphenyl)tetrahydroimidazole (MeSH C079393)
